Signaling pathway explains how PERK activation affects CREB signaling and memory impairment
ER Stress, CREB, and Memory: A Tangled Emerging Link in Disease. Nilkantha Sen. Neuroscientist. 2019 Oct;25(5):420-433. PMC6535379, F4

Signaling pathway explains how PERK activation affects CREB signaling and memory impairment. The phosphorylation of PERK is critical for memory dysfunction following traumatic brain injury (TBI). The phosphorylated PERK, in turn, phosphorylates a postsynaptic protein PSD95 and a transcription factor CREB which plays a critical role in cognitive functionin the brain. PERK phosphorylates CREB at its S129 residue and prevents the interaction between phosphorylated CREB with CBP and blocks the active transcriptional complex formation in the nucleus to attenuate the transcription of mRNA responsible for BDNF, cfos, and Arc which are essential for early memory genes. On the other hand, phosphorylation of PSD95 by PERKat its T19 residue leads to its degradation. Since PSD95 functions as a scaffold protein, the absence of PSD95 affects the surface expression of AMPAR and NMDAR. In digest, inactivation of CREB and loss of expression of PSD95 affects dendritic spine formation and ultimately compromises memory function following TBI.

Candidate Homo sapiens genes, from OCR of the figure and alias matching: CREB3L3, ARC, BDNF, OPN1LW, FOS, CREB3, ATF1, CREB3L2, DLG4, CREB3L4, CREB5, EIF2AK3, CREB1, CREB3L1, CREM, ATF2
